hexa arabinofuranoside (cpd15956) in ModelSEED biochemistry

formula C30H50O25, charge 0, mass 810.0

BiGG harab__D

Formed in:
- D-Arabinose + 5 decaprenylphosphoryl-beta-D-arabinofuranose <=> 5 (E,E,E,E,E,E,E,Z,Z) decaprenyl phosphate + hexa arabinofuranoside (rxn10666)
Consumed in:
- 3 GDP-mannose + hexa arabinofuranoside <=> 3 GDP + 3 H+ + mannose capped hexa arabinofuranoside (rxn10686)